Hydrocortamate Drug Metabolism Action Pathway (SMP0143210)

Organism: Homo sapiens
Category: Drug Action

Compounds and other labels in the diagram
Hydrocortamate